Pathway figure: CRM1 regulates the PI3K signaling pathway in MCL
Paper: Potential effects of CRM1 inhibition in mantle cell lymphoma. Ke-Jie Zhang, et al. Chin J Cancer Res. 2012 Dec;24(4):374-387. PMC3551337, F3
Possible Homo sapiens genes, matched automatically to the figure's text: BCR, SYK, BTK, PDK1, PTEN, CDK2, E2F1

Caption: CRM1 regulates the PI3K signaling pathway in MCL. In normal cells, phosphatase and tension homolog (PTEN) can inhibit PI3K activation, resulting in the nuclear localization of FOXO transcription factors and P27. In the nucleus, FOXO can activate the transcription of genes that promote cell cycle arrest and apoptosis, and P27 can form complexes with cyclin-dependent kinase (CDK2) and cyclins to inhibit E2F-mediated transcription, leading to cell cycle arrest. In MCL cells without PTEN activity, PI3K/AKT signaling is active, resulting in the AKT-mediated phosphorylation of FOXO and P27. The phosphorylation of FOXO promotes its nuclear export in a CRM1-dependent manner, thereby preventing the activation of its target gene transcription. AKT also phosphorylates P27, which disrupts the nuclear localization signal (NLS) of P27 and forces it to remain in the cytoplasm. Thus, CDK2 is no longer inhibited and is free to activate E2F1 transcription factors, leading to cell proliferation
